MNXR203495: reaction in the MetaNetX namespace

Reaction: acetyl-CoA + L-Tryptophanyl-tRNA(Trp) = N-acetyl-L-tryptophyl-tRNA(Trp) + CoA
Not balanced or not checked.

The same reaction in each source database:
- Rhea 82063: L-tryptophyl-tRNA(Trp) + acetyl-CoA = N-acetyl-L-tryptophyl-tRNA(Trp) + CoA
